# Deleted entry
EC 3.4.99.40
Class: Hydrolases > Acting on peptide bonds (peptidases) > Endopeptidases of unknown catalytic mechanism (sub-subclass is currently empty)

## Comment
- Deleted entry: Pro-gonadoliberin proteinase

## History
- EC 3.4.99.40 created 1989, deleted 1992
